3-amino-2-butanol (cpd32710) in ModelSEED biochemistry

formula C4H12NO, charge 1, mass 90.145; SMILES CC([NH3+])C(C)O; InChIKey FERWBXLFSBWTDE-UHFFFAOYSA-O

MetaCyc CPD-15905

Formed in:
- H2O + N-(3-hydroxybutan-2-yl)acetamide <=> Acetate + 3-amino-2-butanol (rxn47345)
Consumed in:
- H2O + O2 + 3-amino-2-butanol => 4 CO2 + NH3 (rxn45570)